MNXR149483: ent-Kaur-16-en-19-oate,NADPH:oxygen oxidoreductase (hydroxylating)

Reaction: gibberellin A12 (MNXM496901) + NADP(+) (MNXM5) + H2O (WATER) = gibberellin A12 aldehyde (MNXM525869) + O2 (MNXM735438) + NADPH (MNXM738702)
Mass and charge balanced.
EC numbers: 1.14.13.79 (Transferred entry: 1.14.14.107)

The same reaction in each source database:
- ModelSEED rxn04171 (ent-Kaur-16-en-19-oate,NADPH:oxygen oxidoreductase (hydroxylating); GA12-aldehyde monooxygenase; R06297): NADPH + O2 + Gibberellin A12 aldehyde = H2O + NADP + Gibberellin A12
- ModelSEED rxn31000 (RXN1F-161; GA12-aldehyde monooxygenase; ent-Kaur-16-en-19-oate,NADPH:oxygen oxidoreductase (hydroxylating); reac_1185): NADPH + O2 + Gibberellin A12 aldehyde = H2O + NADP + Gibberellin A12
